MNXR142626: 4-amino-2-methyl-5-phosphomethylpyrimidine synthetase

Reaction: NADH (MNXM10) + 4-amino-2-methyl-5-(phosphooxymethyl)pyrimidine (MNXM1104391) + 4 H(+) (MNXM1) + 2 formate (MNXM39) = 5-amino-1-(5-phospho-beta-D-ribosyl)imidazole (MNXM1105983) + NAD(+) (MNXM8) + H2O (WATER)
Mass and charge balanced.
Compounds:
- NADH (MNXM10; chebi:57945), C21H27N7O14P2, charge -2, SMILES NC(=O)C1=CN([C@@H]2O[C@H](COP(=O)([O-])OP(=O)([O-])OC[C@H]3O[C@@H](N4C=NC5=C4N=CN=C5N)[C@H](O)[C@@H]3O)[C@@H](O)[C@H]2O)C=CC1
- 4-amino-2-methyl-5-(phosphooxymethyl)pyrimidine (MNXM1104391; chebi:58354), C6H8N3O4P, charge -2, SMILES CC1=NC(N)=C(COP(=O)([O-])[O-])C=N1
- H(+) (MNXM1; mnx:PROTON), H, charge 1, SMILES [H+]
- formate (MNXM39; chebi:15740), CHO2, charge -1, SMILES [H]C(=O)[O-]
- 5-amino-1-(5-phospho-beta-D-ribosyl)imidazole (MNXM1105983; chebi:137981), C8H13N3O7P, charge -1, SMILES NC1=C[NH+]=CN1[C@@H]1O[C@H](COP(=O)([O-])[O-])[C@@H](O)[C@H]1O
- NAD(+) (MNXM8; chebi:57540), C21H26N7O14P2, charge -1, SMILES NC(=O)C1=CC=C[N+]([C@@H]2O[C@H](COP(=O)([O-])OP(=O)([O-])OC[C@H]3O[C@@H](N4C=NC5=C4N=CN=C5N)[C@H](O)[C@@H]3O)[C@@H](O)[C@H]2O)=C1
- H2O (WATER; mnx:WATER), H2O, charge 0, SMILES [H]O[H]

The same reaction in each source database:
- BiGG AMPMS2 (4-amino-2-methyl-5-phosphomethylpyrimidine synthetase): 4-Amino-2-methyl-5-phosphomethylpyrimidine + 2 Formate + 3 H+ + Nicotinamide adenine dinucleotide - reduced = 5-amino-1-(5-phospho-D-ribosyl)imidazole + H2O H2O + Nicotinamide adenine dinucleotide
- ModelSEED rxn08131 (4-amino-2-methyl-5-phosphomethylpyrimidine synthetase; AMPMS2): H2O + NAD + AIR = NADH + 2 Formate + 3 H+ + 4-Amino-5-phosphomethyl-2-methylpyrimidine
